Organism: Klebsiella pneumoniae subsp. pneumoniae (strain ATCC 700721 / MGH 78578)

Sub-pathway: L-valine from pyruvate
Step 2 of 4: Ketol-acid reductoisomerase (NADP(+)), gene ilvC (KPN78578_42210), UniProt A6TGG1, EC 1.1.1.86
  (2R)-2,3-dihydroxy-3-methylbutanoate + NADP(+) = (2S)-2-acetolactate + NADPH + H(+) [RHEA:22068]
  (2R,3R)-2,3-dihydroxy-3-methylpentanoate + NADP(+) = (S)-2-ethyl-2-hydroxy-3-oxobutanoate + NADPH + H(+) [RHEA:13493]
  Cofactors: Mg(2+)
  Function: Involved in the biosynthesis of branched-chain amino acids (BCAA). Catalyzes an alkyl-migration followed by a ketol-acid reduction of (S)-2-acetolactate (S2AL) to yield (R)-2,3-dihydroxy-isovalerate. In the isomerase reaction, S2AL is rearranged via a Mg-dependent methyl migration to produce 3-hydroxy-3-methyl-2-ketobutyrate (HMKB). In the reductase reaction, this 2-ketoacid undergoes a metal-dependent reduction by NADPH to yield (R)-2,3-dihydroxy-isovalerate.
  Evidence for the pathway: by sequence model
Step 3 of 4: Dihydroxy-acid dehydratase, gene ilvD (KPN78578_42180), UniProt A6TGF8, EC 4.2.1.9
  (2R)-2,3-dihydroxy-3-methylbutanoate => 3-methyl-2-oxobutanoate + H2O [RHEA:24809]
  (2R,3R)-2,3-dihydroxy-3-methylpentanoate => (S)-3-methyl-2-oxopentanoate + H2O [RHEA:27694]
  Cofactors: [2Fe-2S] cluster, Mg(2+)
  Evidence for the pathway: by sequence model

Pathway: L-valine biosynthesis (amino-acid biosynthesis) in Klebsiella pneumoniae subsp. pneumoniae (strain ATCC 700721 / MGH 78578).
